Regulator: mepyramine
Type: chemical
Organism: Homo sapiens
Identifier: CHEBI:6762

Targets:
mepyramine (chemical) down-regulates the activity of HRH1 by chemical inhibition. PMID 7925364